MNXR178722: TRANS-RXNAVI-26433.ce.brachyexp.CPD-10463_CPD-10463

Reaction: alpha-D-Aldosyl beta-D-fructoside [side 1] = alpha-D-Aldosyl beta-D-fructoside [side 2]
Mass and charge balanced. Transport between compartments.

The same reaction in each source database:
- ModelSEED rxn29386 (TRANS-RXNAVI-26433.ce.brachyexp.CPD-10463_CPD-10463): alpha-D-Aldosyl beta-D-fructoside [outside] = alpha-D-Aldosyl beta-D-fructoside [inside]
